Curated chemical-gene interactions, Comparative Toxicogenomics Database
Organism: Callithrix jacchus

Interactions in context:
- CYP2C19 protein alternative form affects the metabolism of the compound (PMID 27098744)

Compound: Warfarin (MeSH D014859)
